MNXR182104: phosphatidylserine decarboxylase

Reaction: CO2 + PE(20:1(11Z)/18:2(9Z,12Z)) = H(+) + 1-(11Z-eicosenoyl)-2-(9Z,12Z-octadecadienoyl)-sn-glycero-3-phospho-L-serine
Mass and charge balanced.
Compounds:
- CO2 (MNXM13; chebi:16526), CO2, charge 0, SMILES O=C=O
- PE(20:1(11Z)/18:2(9Z,12Z)) (MNXM32601; chebi:171353), C43H80NO8P, charge 0, SMILES CCCCC/C=C\C/C=C\CCCCCCCC(=O)O[C@H](COC(=O)CCCCCCCCC/C=C\CCCCCCCC)COP(=O)(O)OCCN
- H(+) (MNXM1; mnx:PROTON), H, charge 1, SMILES [H+]
- 1-(11Z-eicosenoyl)-2-(9Z,12Z-octadecadienoyl)-sn-glycero-3-phospho-L-serine (MNXM32602; slm:000001984), C44H79NO10P, charge -1, SMILES CCCCC/C=C\C/C=C\CCCCCCCC(=O)O[C@H](COC(=O)CCCCCCCCC/C=C\CCCCCCCC)COP(=O)([O-])OC[C@H]([NH3+])C(=O)[O-]
EC numbers: 4.1.1.65 (phosphatidylserine decarboxylase)

The same reaction in each source database:
- ModelSEED rxn36970 (phosphatidylserine decarboxylase; PHOSPHASERDECARB-RXN.c.metaexp.CPD-8384_CPD-8399; PS decarboxylase; phosphatidyl-L-serine carboxy-lyase; phosphatidyl-L-serine carboxy-lyase (phosphatidylethanolamine-forming)): H+ + 1-(11Z-eicosenoyl)-2-(9Z,12Z-octadecadienoyl)-sn-glycero-3-phosphoserine = CO2 + 1-(11Z-eicosenoyl)-2-(9Z,12Z-octadecadienoyl)-sn-glycero-3-phosphoethanolamine
- ModelSEED rxn36993 (phosphatidylserine decarboxylase; PHOSPHASERDECARB-RXN.m.metaexp.CPD-8384_CPD-8399; PS decarboxylase; phosphatidyl-L-serine carboxy-lyase; phosphatidyl-L-serine carboxy-lyase (phosphatidylethanolamine-forming)): H+ + 1-(11Z-eicosenoyl)-2-(9Z,12Z-octadecadienoyl)-sn-glycero-3-phosphoserine = CO2 + 1-(11Z-eicosenoyl)-2-(9Z,12Z-octadecadienoyl)-sn-glycero-3-phosphoethanolamine
